Organism: Shewanella sp. (strain W3-18-1)

Sub-pathway: S-methyl-5-thio-alpha-D-ribose 1-phosphate from S-methyl-5'-thioadenosine (hydrolase route)
Step 1 of 2: 5'-methylthioadenosine/S-adenosylhomocysteine nucleosidase, gene mtnN (Sputw3181_3030), UniProt A1RMF2, EC 3.2.2.9
  S-adenosyl-L-homocysteine + H2O = S-(5-deoxy-D-ribos-5-yl)-L-homocysteine + adenine [RHEA:17805]
  S-methyl-5'-thioadenosine + H2O = 5-(methylsulfanyl)-D-ribose + adenine [RHEA:13617]
  5'-deoxyadenosine + H2O => 5-deoxy-D-ribose + adenine [RHEA:29859]
  Evidence for the pathway: by sequence model

Sub-pathway: L-methionine from S-methyl-5-thio-alpha-D-ribose 1-phosphate
Step 3 of 6: Enolase-phosphatase E1, gene mtnC (Sputw3181_4008), UniProt A1RQ67, EC 3.1.3.77
  5-methylsulfanyl-2,3-dioxopentyl phosphate + H2O = 1,2-dihydroxy-5-(methylsulfanyl)pent-1-en-3-one + phosphate [RHEA:21700]
  Cofactors: Mg(2+)
  Evidence for the pathway: by sequence model
Step 4 of 6: Enolase-phosphatase E1, gene mtnC (Sputw3181_4008), UniProt A1RQ67, EC 3.1.3.77
  5-methylsulfanyl-2,3-dioxopentyl phosphate + H2O = 1,2-dihydroxy-5-(methylsulfanyl)pent-1-en-3-one + phosphate [RHEA:21700]
  Cofactors: Mg(2+)
  Function: Bifunctional enzyme that catalyzes the enolization of 2,3-diketo-5-methylthiopentyl-1-phosphate (DK-MTP-1-P) into the intermediate 2-hydroxy-3-keto-5-methylthiopentenyl-1-phosphate (HK-MTPenyl-1-P), which is then dephosphorylated to form the acireductone 1,2-dihydroxy-3-keto-5-methylthiopentene (DHK-MTPene).
  Evidence for the pathway: by sequence model

Pathway: L-methionine biosynthesis via salvage pathway (amino-acid biosynthesis) in Shewanella sp. (strain W3-18-1).
